Regulon: AgaR2 regulon
Species: Lactobacillus rhamnosus GG
Database: RegPrecise 3
Biological process: N-acetylgalactosamine utilization
Effector: N-acetylgalactosamine
Regulator family: GntR/Others
Regulator locus tag: LGG_00332
Regulog: AgaR2 - Lactobacillaceae
Regulator type: Transcription factor
Size: 8 genes in 1 operons
Method: comparative genomics reconstruction; positions are relative to the first gene's start codon

Regulated operons:
Operon agaR2-agaS-agaA-bgaC-gadV-gadW-gadE-gadF
  Site: ATGTGGTTGGTACCACGT at -30 (score 4.5)
  agaR2 (LGG_00332): N-acetylgalactosamine utilization transcriptional regulator AgaR2, GntR family
  agaS (LGG_00333): Galactosamine-6-phosphate isomerase (EC 5.3.1.-)
  agaA (LGG_00334): N-acetylgalactosamine-6-phosphate deacetylase (EC 3.5.1.25)
  bgaC (LGG_00336): Beta-galactosidase (EC 3.2.1.23)
  gadV (LGG_00337): Predicted galactosamine disaccharide-specific PTS, EIIB component (EC 2.7.1.69)
  gadW (LGG_00338): Predicted galactosamine disaccharide-specific PTS, EIIC component (EC 2.7.1.69)
  gadE (LGG_00339): Predicted galactosamine disaccharide-specific PTS, EIID component (EC 2.7.1.69)
  gadF (LGG_00340): Predicted galactosamine disaccharide-specific PTS, EIIA component (EC 2.7.1.69)
